MNXR179846: R_R06263_c

Reaction: alpha-Gal-(1->3)-alpha-Glc-(1->3)-alpha-Man-(1->2)-alpha-Man-(1->2)-alpha-Man-(1->3)-[alpha-Man-(1->2)-alpha-Man-(1->3)-[alpha-Man-(1->2)-alpha-Man-(1->6)]-alpha-Man-(1->6)]-beta-Man-(1->4)-beta-GlcNAc-(1->4)-alpha-GlcNAc(PP-Dol) (MNXM1070) + Dolichyl D-glucosyl phosphate (MNXM511601) = dolichyl phosphate (MNXM1107957) + glycan G10599 (MNXM1112)
Not balanced or not checked.
Compounds:
- alpha-Gal-(1->3)-alpha-Glc-(1->3)-alpha-Man-(1->2)-alpha-Man-(1->2)-alpha-Man-(1->3)-[alpha-Man-(1->2)-alpha-Man-(1->3)-[alpha-Man-(1->2)-alpha-Man-(1->6)]-alpha-Man-(1->6)]-beta-Man-(1->4)-beta-GlcNAc-(1->4)-alpha-GlcNAc(PP-Dol) (MNXM1070; chebi:59081), C107H182N2O72P2, charge 0, SMILES CC(=O)N[C@H]1[C@H](O[C@H]2[C@H](O)[C@@H](NC(C)=O)[C@@H](OP(=O)(O)OP(=O)(O)OCCC(C)CC/C=C(\C)CC/C=C(\C)CC/C=C(\C)CCC=C(C)C)O[C@@H]2CO)O[C@H](CO)[C@@H](O[C@@H]2O[C@H](CO[C@H]3O[C@H](CO[C@H]4O[C@H](CO)[C@@H](O)[C@H](O)[C@@H]4O[C@H]4O[C@H](CO)[C@@H](O)[C@H](O)[C@@H]4O)[C@@H](O)[C@H](O[C@H]4O[C@H](CO)[C@@H](O)[C@H](O)[C@@H]4O[C@H]4O[C@H](CO)[C@@H](O)[C@H](O)[C@@H]4O)[C@@H]3O)[C@@H](O)[C@H](O[C@H]3O[C@H](CO)[C@@H](O)[C@H](O)[C@@H]3O[C@H]3O[C@H](CO)[C@@H](O)[C@H](O)[C@@H]3O[C@H]3O[C@H](CO)[C@@H](O)[C@H](O[C@H]4O[C@H](CO)[C@@H](O)[C@H](O[C@H]5O[C@H](CO)[C@H](O)[C@H](O)[C@H]5O)[C@H]4O)[C@@H]3O)[C@@H]2O)[C@@H]1O
- Dolichyl D-glucosyl phosphate (MNXM511601; seedM:cpd21701)
- dolichyl phosphate (MNXM1107957; chebi:16214), C25H45O4P, charge 0, SMILES CC(C)=CCC/C(C)=C/CC/C(C)=C/CC/C(C)=C\CCC(C)CCOP(=O)(O)O
- glycan G10599 (MNXM1112; chebi:53020), C107H182N2O72P2, charge 0, SMILES CC(=O)N[C@H]1[C@H](O[C@H]2[C@H](O)[C@@H](NC(C)=O)[C@@H](OP(=O)(O)OP(=O)(O)OCCC(C)CC/C=C(\C)CC/C=C(\C)CC/C=C(\C)CCC=C(C)C)O[C@@H]2CO)O[C@H](CO)[C@@H](O[C@@H]2O[C@H](CO[C@H]3O[C@H](CO[C@H]4O[C@H](CO)[C@@H](O[C@H]5O[C@H](CO)[C@@H](O)[C@H](O)[C@@H]5O)[C@H](O)[C@@H]4O)[C@@H](O)[C@H](O[C@H]4O[C@H](CO)[C@@H](O[C@H]5O[C@H](CO)[C@@H](O)[C@H](O)[C@@H]5O)[C@H](O)[C@@H]4O)[C@@H]3O)[C@@H](O)[C@H](O[C@H]3O[C@H](CO)[C@@H](O)[C@H](O)[C@@H]3O[C@H]3O[C@H](CO)[C@@H](O)[C@H](O)[C@@H]3O[C@H]3O[C@H](CO)[C@@H](O)[C@H](O[C@H]4O[C@H](CO)[C@@H](O)[C@H](O[C@H]5O[C@H](CO)[C@@H](O)[C@H](O)[C@H]5O)[C@H]4O)[C@@H]3O)[C@@H]2O)[C@@H]1O

The same reaction in each source database:
- ModelSEED rxn31503 (R_R06263_c; dolichyl beta-D-glucosyl phosphate:D-Glc-alpha-(1->3)-D-Man-alpha-(1->2)-D-Man-alpha-(1->2)-D-Man-alpha-(1->3)-[D-Man-alpha-(1->2)-D-Man-alpha-(1->3)-[D-Man-alpha-(1->2)-D-Man-alpha-(1->6)]-D-Man-alpha-(1->6)]-D-Man-beta-(1->4)-D-GlcNAc-beta-(1->4)-D-GlcNAc-diphosphodolichol alpha-1,3-glucosyltransferase): (Glc)1(GlcNAc)2(Man)9(PP-Dol)1 + Dolichyl D-glucosyl phosphate = Dolichyl phosphate + (Glc)2(GlcNAc)2(Man)9(PP-Dol)1
